Organism: Listeria monocytogenes serotype 4b (strain F2365)

Sub-pathway: L-seryl-tRNA(Sec) from L-serine and tRNA(Sec)
Step 1 of 1: Serine--tRNA ligase, gene serS (LMOf2365_2734), UniProt Q71W17, EC 6.1.1.11
  tRNA(Ser) + L-serine + ATP = L-seryl-tRNA(Ser) + AMP + diphosphate + H(+) [RHEA:12292]
  tRNA(Sec) + L-serine + ATP = L-seryl-tRNA(Sec) + AMP + diphosphate + H(+) [RHEA:42580]
  Location: Cytoplasm
  Function: Catalyzes the attachment of serine to tRNA(Ser). Is also able to aminoacylate tRNA(Sec) with serine, to form the misacylated tRNA L-seryl-tRNA(Sec), which will be further converted into selenocysteinyl-tRNA(Sec).
  Evidence for the pathway: by sequence model

Pathway: selenocysteinyl-tRNA(Sec) biosynthesis (aminoacyl-trna biosynthesis) in Listeria monocytogenes serotype 4b (strain F2365).
